PSMA2
Organism: Homo sapiens
Identifier: P25787
Protein name: Proteasome subunit alpha type-2

Regulation collected from pathway and interaction resources:
Signalling regulators without a cited paper, each inhibits PSMA2: SNCA [Wang]
AR (Androgen receptor) regulates transcription of PSMA2 [HTRIdb; PMID 20610535]
FOXP3 (Forkhead box protein P3) regulates transcription of PSMA2 [HTRIdb; PMID 20554955]
Small molecules without a cited paper, each acts on PSMA2: 11556711, 25183872, 387447 [CancerDrugsDB]
Binding partners, no direction known: FBXO7 [HINT, Lit-BM-17; PMID 27497298, 33961781]; POMP [BioGRID, HINT, Wang; PMID 10973495, 33961781, 38600324]; PSMA1 [HINT, HPRD, HuRI, IntAct, Lit-BM-17, Macrophage, SPIKE, Wang; PMID 12376572, 14733938, 15225636, 25599644, 27342858, 27428775, 27493187, 27791164, 28292943, 28541292, 29568061, 29636472, 30479383, 31292253, 32783951, 33961781, 34711951, 35271311, 35477760, 35858375, 38097652, 21988832, 32296183, 15887188, 19193609, 26186194, 9419215, 16713569]; PSMA3 [HINT, HPRD, IntAct, Lit-BM-17, Macrophage, SPIKE, Wang; PMID 12376572, 14733938, 25599644, 26133119, 27342858, 27428775, 27493187, 27791164, 28292943, 28541292, 29167449, 29636472, 30479383, 31283222, 31292253, 31473102, 32134919, 32783951, 33961781, 34045234, 34228444, 34548400, 34702852, 34711951, 35271311, 35477760, 35858375, 38097652, 38600324, 15887188, 19193609, 9311996, 9419215, 16713569]; PSMA4 [HINT, HPRD, IntAct, Lit-BM-17, Macrophage, SPIKE, Wang; PMID 12376572, 14733938, 15225636, 15887188, 17948026, 25599644, 26133119, 27342858, 27428775, 27493187, 27791164, 28292943, 28541292, 29167449, 29636472, 30479383, 31283222, 31292253, 31473102, 32134919, 32783951, 33961781, 34045234, 34228444, 34548400, 34702852, 34711951, 35264557, 35271311, 35477760, 35858375, 38097652, 38600324, 19193609, 9311996, 9419215, 17145710]; PSMA5 [HINT, Macrophage, SPIKE, Wang; PMID 12376572, 15887188, 27342858, 27428775, 27493187, 27791164, 28292943, 29636472, 31292253, 33961781, 34711951, 35271311, 35477760, 38097652, 9419215, 17145710]; PSMA6 [HINT, HPRD, IntAct, Lit-BM-17, Macrophage, SPIKE, Wang; PMID 12376572, 14733938, 15887188, 17948026, 25599644, 26133119, 27342858, 27428775, 27465334, 27493187, 27791164, 28292943, 28541292, 29167449, 29636472, 30479383, 31283222, 31292253, 31473102, 32134919, 32783951, 33961781, 34045234, 34228444, 34548400, 34702852, 34711951, 35264557, 35271311, 35477760, 35858375, 38097652, 38600324, 16759355, 19193609, 9419215, 17145710]; PSMA7 [HINT, HPRD, IntAct, Lit-BM-17, Macrophage, SPIKE, Wang; PMID 12376572, 15225636, 17948026, 25599644, 27342858, 27428775, 27493187, 27791164, 28292943, 28541292, 29167449, 29636472, 30479383, 31283222, 31292253, 31473102, 32134919, 32783951, 33961781, 34045234, 34228444, 34548400, 34702852, 34711951, 35477760, 35858375, 38097652, 38600324, 21900206, 15887188, 19193609, 9419215, 17145710]; PSMB1 [HINT, Macrophage, SPIKE, Wang; PMID 12376572, 15887188, 33961781, 35271311, 9419215, 17145710]; PSMB10 [HINT, Lit-BM-17, Macrophage, SPIKE, Wang; PMID 15887188, 17948026, 29167449, 31283222, 33961781, 34045234, 34228444, 19193609, 20937868, 9419215, 17145710]; PSMB2 [HINT, Lit-BM-17, Macrophage, SPIKE, Wang; PMID 12376572, 15887188, 17948026, 33961781, 35271311, 35858375, 19193609, 9419215, 17145710]; PSMB3 [HINT, Macrophage, SPIKE, Wang; PMID 12376572, 15887188, 25599644, 26133119, 27342858, 27428775, 27493187, 27791164, 28292943, 28541292, 29167449, 29636472, 30479383, 31283222, 31292253, 31473102, 32134919, 32783951, 33961781, 34045234, 34228444, 34548400, 34702852, 34711951, 35264557, 35271311, 35477760, 35858375, 38097652, 38600324, 9419215, 17145710]; PSMB4 [HINT, Macrophage, SPIKE, Wang; PMID 12376572, 15887188, 33961781, 35271311, 9419215, 17145710]; PSMB5 [HINT, HPRD, Lit-BM-17, Macrophage, SPIKE, Wang; PMID 12376572, 14733938, 15887188, 33961781, 35271311, 19193609, 20980621, 9419215, 17145710]; PSMB6 [HINT, Macrophage, SPIKE, Wang; PMID 12376572, 15887188, 33961781, 35271311, 9419215, 17145710]; PSMB7 [HINT, Macrophage, SPIKE, Wang; PMID 12376572, 15887188, 25599644, 26133119, 27342858, 27428775, 27493187, 27791164, 28292943, 28541292, 29636472, 30479383, 31292253, 31473102, 32134919, 32783951, 33961781, 34548400, 34702852, 34711951, 35264557, 35271311, 35477760, 35858375, 38097652, 38600324, 9419215, 17145710]; PSMB8 [Macrophage, SPIKE, Wang; PMID 9419215, 17145710]; PSMB9 [HINT, Macrophage, SPIKE, Wang; PMID 30833792, 33961781, 9419215, 17145710]; PSMC1 [Macrophage, Wang; PMID 15653075, 9620878, 9741626]; PSMC2 [Macrophage, Wang; PMID 15653075, 9620878, 9741626]; PSMC3 [HINT, Macrophage, SPIKE, Wang; PMID 33961781, 35271311, 15653075, 9620878, 9741626, 16713569]; PSMC4 [HINT, Macrophage, Wang; PMID 27342858, 27428775, 27791164, 28292943, 28541292, 29636472, 30479383, 32783951, 35271311, 35477760, 35858375, 15653075, 9620878, 9741626]; PSMC5 [HINT, Macrophage, Wang; PMID 27342858, 27791164, 28292943, 29636472, 30479383, 32783951, 35271311, 35477760, 35858375, 15653075, 9620878, 9741626]; PSMC6 [HINT, Macrophage, Wang; PMID 27342858, 33961781, 35271311, 35477760, 15653075, 9620878, 9741626]; PSMD1 [HINT, Macrophage, Wang; PMID 33961781, 35271311, 15653075, 9620878, 9741626]; PSMD11 [HINT, Macrophage, Wang; PMID 27428775, 27791164, 28292943, 28541292, 29636472, 30479383, 32783951, 33961781, 35271311, 35477760, 35858375, 15653075, 9620878, 9741626]; PSMD12 [HINT, Wang; PMID 33961781, 35271311]; PSMD13 [Macrophage, Wang; PMID 15653075, 9620878, 9741626]; PSMD2 [Macrophage, Wang; PMID 15653075, 9620878, 9741626]; PSMD3 [HINT, Macrophage, Wang; PMID 33961781, 35271311, 15653075, 9620878, 9741626]
Binding partners, no direction known: PSMD4 [HINT, Macrophage, SPIKE, Wang; PMID 16990800, 35271311, 15653075, 9620878, 9741626]; PSMD5 [Macrophage, Wang; PMID 15653075, 9620878, 9741626]; PSMD6 [HINT, Macrophage, SPIKE, Wang; PMID 17353931, 35271311, 15653075, 9620878, 9741626, 17145710]; PSMD7 [Macrophage, Wang; PMID 15653075, 9620878, 9741626]; PSMD8 [Macrophage, Wang; PMID 15653075, 9620878, 9741626]; PSME1 [HINT, Macrophage, Wang; PMID 33961781, 35271311, 35858375, 15653075]; PSME2 [HINT, Macrophage, Wang; PMID 33961781, 35271311, 35858375, 15653075]; PSME4 [HINT, Wang; PMID 31473102, 32134919, 33961781, 35271311, 35858375]; PSMF1 [HINT, Wang; PMID 33961781, 35271311]; UCHL5 [HINT, Wang; PMID 18922472, 19490896, 35271311]

Intercellular roles and location: ecm, intracellular